Pathway figure: Mechanics Insights of Alpha-Lipoic Acid against Cardiovascular Diseases during COVID-19 Infection
Paper: Mechanics Insights of Alpha-Lipoic Acid against Cardiovascular Diseases during COVID-19 Infection. Luc Rochette, et al. Int J Mol Sci. 2021 Aug;22(15):7979. PMC8348748, F1
Automatic matches of the figure's words to Mus musculus gene names (unchecked): Ace2, Ace, H20, 106821731

Caption: The implications of SARS-CoV-2 infection in cellular redox status and cellular homeostasis, the main therapeutic targets of ALA in this context. The SARS-CoV-2 infection is initiated by the binding of S protein to ACE2 (the receptor of SARC-CoV-2), followed by its priming to the cell membrane (via TMRSS2) and by virus endocytosis. During infection, the ACE-Ang II-AT1 receptor signaling pathway is overactivated, which in turn activates NADPH oxidase with the increase production of O2•−. The enhancement in mtROS synthesis adds to this, both processes influencing the cellular redox status, endogenous antioxidant level and, subsequently, cellular homeostasis. In addition, the excess of ROS contributes to the activation and nuclear translocation of NF-κB factor, increasing production of pro-inflammatory cytokines and enhancing the pro-inflammatory process. Intracellularly, ALA is reduced to DHLA. The ALA/DHLA redox system interferes with several signaling pathways of OS, even with the inflammatory process, and may present some protection in a SARS-CoV2 infection. Due to its wide distribution, ALA can directly scavenge the ROS, or can restore the reduced form of glutathione or CoQ10, an important constituent of the mitochondrial electron transport chain, thus enhancing endogenous antioxidant protection. Moreover, ALA stimulates GSH synthesis by increasing cellular cysteine uptake and by activating the NRF2-ARE signaling pathways, increasing glutamate–cysteine ligase activity. As cofactor of mitochondrial KGDH, ALA influences the supply with reducing equivalents (NAD+/NADH). Dependent on its antioxidant properties, but also independent of them, the ALA/DHLA system inhibits NF-kB signaling with the decrease in pro-inflammatory cytokine secretion. By preventing the oxidative depletion of BH4, an essential cofactor of eNOS, ALA can restore the eNOS activity with an increase of NO bioavailability, and thus, it improves the endothelial function. (ACE2—angiotensin-converting enzyme 2; ADP—adenosine diphosphate; ALA—alpha-lipoic acid; Ang II —angiotensin II; ARE—antioxidant response element, region of the nucleus; AT1 receptor—angiotensin II type 1 receptor; ATP—adenosine triphosphate; BH4—tetrahydrobiopterin; reduced CoQ10—reduced Coenzyme Q10 or ubiquinol; DHLA—dihydrolipoic acid; DNA—deoxyribonucleic acid; e−—electron; eNOS—endothelial nitric oxide synthase; GSH—reduced glutathione; GSSG—oxidized glutathione; H—Hydrogen; H+—proton; H2O—water; H2O2—hydrogen peroxide; IL-1—Interleukine-1; IL-6—Interleukine-6; KGDH—α-ketoglutarate dehydrogenase; mtROS—mitochondrial ROS; NAD+—oxidized nicotinamide adenine dinucleotide; NADH—reduced nicotinamide adenine dinucleotide; NADP+—oxidised nicotinamide adenine dinucleotide phosphate; NADPH—reduced nicotinamide adenine dinucleotide phosphate; NF-κB—nuclear factor kappa B; NO—nitric oxide; NRF2—nuclear factor erythroid 2-related factor 2; NRF2-ARE pathway—nuclear factor erythroid 2-related factor 2—antioxidant response element; O2—oxygen; O2•−—anion superoxide; OS—oxidative stress; Pi—inorganic phosphate; ROS—reactive oxygen species; ROOH—hydroperoxide; SARS-CoV-2—severe acute respiratory syndrome coronavirus 2; TMRSS2—transmembrane proteases like serine protease type 2; TNF-α—tumor necrosis factor-α; I—complex I of the mitochondrial respiratory chain; II—complex II of the mitochondrial respiratory chain; III—complex III of the mitochondrial respiratory chain; IV—complex IV of the mitochondrial respiratory chain; ⊥—inhibition).
